A compound

## Reactions
- Acyl-carrier protein + H2O <=> Pantetheine 4'-phosphate + this compound (R01623, EC 3.1.4.14)
- CoA + this compound <=> Adenosine 3',5'-bisphosphate + Acyl-carrier protein (R01625, EC 2.7.8.7, 2.7.8.-)
- 2'-(5-Triphosphoribosyl)-3'-dephospho-CoA + this compound <=> Acyl-carrier protein + Diphosphate (R10706, EC 2.7.7.61, 2.7.7.66)

## Pathways
- Mycolic acid biosynthesis (map00074)
- Pantothenate and CoA biosynthesis (map00770)
- Metabolic pathways (map01100)
- Biosynthesis of secondary metabolites (map01110)

Name of this compound: Apo-[acyl-carrier protein]
KEGG compound C03688

## Comment
- Generic compound in reaction hierarchy

## Cross-references
- PubChem: 6463
